Organism: Escherichia fergusonii (strain ATCC 35469 / DSM 13698 / CCUG 18766 / IAM 14443 / JCM 21226 / LMG 7866 / NBRC 102419 / NCTC 12128 / CDC 0568-73)

Member: S-adenosylmethionine:tRNA ribosyltransferase-isomerase, gene queA (EFER_2620), UniProt B7LMI2, EC 2.4.99.17
  7-aminomethyl-7-carbaguanosine(34) in tRNA + S-adenosyl-L-methionine = epoxyqueuosine(34) in tRNA + adenine + L-methionine + 2 H(+) [RHEA:32155]
  Location: Cytoplasm
  Evidence for the pathway: by sequence model
Member: NADPH-dependent 7-cyano-7-deazaguanine reductase, gene queF (EFER_0266), UniProt B7LVW9, EC 1.7.1.13
  7-aminomethyl-7-carbaguanine + 2 NADP(+) = 7-cyano-7-carbaguanine + 2 NADPH + 3 H(+) [RHEA:13409]
  Location: Cytoplasm
  Evidence for the pathway: by sequence model
Member: Queuine tRNA-ribosyltransferase, gene tgt (EFER_2619), UniProt B7LMI1, EC 2.4.2.29
  7-aminomethyl-7-carbaguanine + guanosine(34) in tRNA = 7-aminomethyl-7-carbaguanosine(34) in tRNA + guanine [RHEA:24104]
  Cofactors: Zn(2+)
  Evidence for the pathway: by sequence model

Pathway: tRNA-queuosine biosynthesis (trna modification) in Escherichia fergusonii (strain ATCC 35469 / DSM 13698 / CCUG 18766 / IAM 14443 / JCM 21226 / LMG 7866 / NBRC 102419 / NCTC 12128 / CDC 0568-73).
